MNXR202870: reaction in the MetaNetX namespace

Reaction: diphosphate + silphinene = (2E,6E)-farnesyl diphosphate
Mass and charge balanced.
Compounds:
- diphosphate (MNXM11; chebi:33019), HO7P2, charge -3, SMILES [H]OP(=O)([O-])OP(=O)([O-])[O-]
- silphinene (MNXM1410559; chebi:229523), C15H24, charge 0, SMILES C[C@@H]1CC[C@H]2C(C)(C)C[C@]3(C)CC=C[C@]123
- (2E,6E)-farnesyl diphosphate (MNXM1363833; chebi:175763), C15H25O7P2, charge -3, SMILES CC(C)=CCC/C(C)=C/CC/C(C)=C/COP(=O)([O-])OP(=O)([O-])[O-]

The same reaction in each source database:
- Rhea 78655: (2E,6E)-farnesyl diphosphate = silphinene + diphosphate
